Pathway: L-fucose degradation
Organism: Salmonella arizonae (strain ATCC BAA-731 / CDC346-86 / RSK2980)

Class: Carbohydrate degradation

Sub-pathway: L-lactaldehyde and glycerone phosphate from L-fucose
Step 1 of 3: L-fucose isomerase, gene fucI (SARI_04686), UniProt A9MSA6, EC 5.3.1.25
  L-fucose = L-fuculose [RHEA:17233]
  Cofactors: Mn(2+)
  Location: Cytoplasm
  Evidence for the pathway: by sequence model
